2-deoxy-D-ribose 1-phosphate degradation in Yersinia pestis (strain Pestoides F)

Class: Carbohydrate degradation

Sub-pathway: D-glyceraldehyde 3-phosphate and acetaldehyde from 2-deoxy-alpha-D-ribose 1-phosphate
Step 1 of 2: Phosphopentomutase, gene deoB (YPDSF_3195), UniProt A4TQJ1, EC 5.4.2.7
  2-deoxy-alpha-D-ribose 1-phosphate = 2-deoxy-D-ribose 5-phosphate [RHEA:27658]
  alpha-D-ribose 1-phosphate = D-ribose 5-phosphate [RHEA:18793]
  Cofactors: Mn(2+)
  Location: Cytoplasm
  Function: Isomerase that catalyzes the conversion of deoxy-ribose 1-phosphate (dRib-1-P) and ribose 1-phosphate (Rib-1-P) to deoxy-ribose 5-phosphate (dRib-5-P) and ribose 5-phosphate (Rib-5-P), respectively.
  Evidence for the pathway: by sequence model
Step 2 of 2: Deoxyribose-phosphate aldolase, gene deoC (YPDSF_2373), UniProt A4TN86, EC 4.1.2.4
  2-deoxy-D-ribose 5-phosphate = D-glyceraldehyde 3-phosphate + acetaldehyde [RHEA:12821]
  Location: Cytoplasm
  Function: Catalyzes a reversible aldol reaction between acetaldehyde and D-glyceraldehyde 3-phosphate to generate 2-deoxy-D-ribose 5-phosphate.
  Evidence for the pathway: by sequence model
